GATOR1
Type: complex
Organism: Homo sapiens
Identifier: SIGNOR-C192
Members: DEPDC5, NPRL3, NPRL2

Curated causal relations that act on it:
- KICSTOR complex (complex: C12orf66, SZT2, ITFG2, KPTN) up-regulates the activity of GATOR1 (complex) by binding.
  Evidence (PMID 28199306; Homo sapiens): KICSTOR localizes to lysosomes; binds and recruits GATOR1, but not GATOR2, to the lysosomal surface; and is necessary for the interaction of GATOR1 with its substrates, the Rag GTPases, and with GATOR2.
- GATOR2 (complex: SEC13, WDR59, SEH1L, WDR24, MIOS) down-regulates the activity of GATOR1 (complex) by binding.
  Evidence (PMID 23723238; Drosophila melanogaster): Thus, GATOR2 is an inhibitor of an inhibitor (GATOR1) of the amino acid sensing branch of the TORC1 pathway
- DEPDC5 (GATOR1 complex protein DEPDC5) is a component of GATOR1 (complex).
  Evidence (PMID 23723238; Homo sapiens): Here, we identify GATOR as a complex that interacts with the Rags and is composed of two subcomplexes we call GATOR1 and 2. Inhibition of GATOR1 subunits (DEPDC5, Nprl2, and Nprl3) makes mTORC1 signaling resistant to amino acid deprivation. In contrast, inhibition of GATOR2 subunits (Mios, WDR24, WDR59, Seh1L, Sec13) suppresses mTORC1 signaling and epistasis analysis shows that GATOR2 negatively regulates DEPDC5
- NPRL2 (GATOR1 complex protein NPRL2) is a component of GATOR1 (complex).
  Evidence (PMID 23723238; Homo sapiens): Here, we identify GATOR as a complex that interacts with the Rags and is composed of two subcomplexes we call GATOR1 and 2. Inhibition of GATOR1 subunits (DEPDC5, Nprl2, and Nprl3) makes mTORC1 signaling resistant to amino acid deprivation. In contrast, inhibition of GATOR2 subunits (Mios, WDR24, WDR59, Seh1L, Sec13) suppresses mTORC1 signaling and epistasis analysis shows that GATOR2 negatively regulates DEPDC5
- NPRL3 (GATOR1 complex protein NPRL3) is a component of GATOR1 (complex).
  Evidence (PMID 23723238; Homo sapiens): Here, we identify GATOR as a complex that interacts with the Rags and is composed of two subcomplexes we call GATOR1 and 2. Inhibition of GATOR1 subunits (DEPDC5, Nprl2, and Nprl3) makes mTORC1 signaling resistant to amino acid deprivation. In contrast, inhibition of GATOR2 subunits (Mios, WDR24, WDR59, Seh1L, Sec13) suppresses mTORC1 signaling and epistasis analysis shows that GATOR2 negatively regulates DEPDC5